Causal activity model. Organism: Mus musculus.

1. activity of Crygn [PMID 27517863]
   is causally upstream of or within step 2 (hindbrain development) [PMID 27517863]

2. hindbrain development
   occurs in: nucleus of trapezoid body [PMID 27517863]

3. activity of Crygn [PMID 27517863]
   is causally upstream of or within step 4 (homeostasis of number of cells) [PMID 27517863]

4. homeostasis of number of cells
   occurs in: hindbrain [PMID 27517863]

5. activity of Crygn [PMID 27517863]
   is causally upstream of or within step 6 (neuron differentiation) [PMID 27517863]

6. neuron differentiation
   occurs in: hindbrain [PMID 27517863]

Gene products: Crygn

Model: Crygn mouse PMID:27517863